NPFFR1
Organism: Homo sapiens
Identifier: Q9GZQ6
Protein name: Neuropeptide FF receptor 1

Regulation collected from pathway and interaction resources:
- NPVF (Pro-FMRFamide-related neuropeptide VF) activates NPFFR1 [CellChatDB, CellTalkDB, Fantom5, Guide2Pharma, HPMR, Ramilowski2015, Wang, connectomeDB2020, iTALK, scConnect; PMID 29106375, 11024015, 12242085, 12421602, 17337079]
- NPFF (Pro-FMRFamide-related neuropeptide FF) activates NPFFR1 [CellChatDB, CellPhoneDB, CellTalkDB, Fantom5, Guide2Pharma, HPMR, HPRD, Ramilowski2015, SIGNOR, STRING, Wang, connectomeDB2020, iTALK, scConnect; PMID 11024015, 12242085, 12421602, 17011599]
- AR (Androgen receptor) regulates transcription of NPFFR1 [HTRIdb; PMID 20610535]

Intercellular roles and location: cell surface, extracellular, plasma membrane, plasma membrane transmembrane, receptor, transmembrane